Organism: Homo sapiens
Source: Almen2009, classes

Members (10):
- SLC16A1, SLC16A10, SLC16A11, SLC16A12, SLC16A13, SLC16A4, SLC16A5, SLC16A7, SLC16A8, SLC16A9

Category: MFS;SLC;SLC16